# (+)-Perillyl alcohol
KEGG compound C22272
Also called: (R)-Perillyl alcohol; [(4R)-4-(Prop-1-en-2-yl)cyclohex-1-en-1-yl]methanol

Reactions
  (R)-Limonene + H2O + Acceptor <=> (+)-Perillyl alcohol + Reduced acceptor (R12592, EC 1.17.99.8)
